Pathway figure: Nutrients can regulate cell metabolism through protein S-glutathionylation-mediated redox signaling
Paper: Interplay among Oxidative Stress, Methylglyoxal Pathway and S-Glutathionylation. Lidia de Bari, et al. Antioxidants (Basel). 2021 Jan;10(1):19. PMC7824032, Figure 2

Caption: Nutrients can regulate cell metabolism through protein S-glutathionylation-mediated redox signaling. The interconnection between nutrient metabolism, oxidative stress/redox imbalance, and methylglyoxal (MGO) formation and metabolism is schematically represented. Yellow boxes indicate normal nutrient catabolism, which induces ROS production balanced by ROS scavenging. Red boxes indicate a condition of redox imbalance that induces redox signaling through protein S-glutathionylation. Green boxes indicate the metabolic changes that underly cell response to oxidative stress, leading to the restoration of both the redox balance and normal nutrient metabolism via protein deglutathionylation (light blue box). The increase of the MGO level occurring under oxidative stress conditions and its involvement in redox signaling, ROS scavenging, and ATP production via OXPHOS (see ) are also schematically indicated.
